Curated chemical-gene interactions, Comparative Toxicogenomics Database
Organism: Homo sapiens

The compound results in increased degradation of protein:
- UGT1A (PMID 21317540)

Interactions in context:
- the compound inhibits the reaction [Tetradecanoylphorbol Acetate results in decreased expression of ABCB4 mRNA] (PMID 11331069)
- the compound inhibits the reaction [ALB protein results in increased abundance of Hydrogen Peroxide] (PMID 11961005)
- the compound inhibits the reaction [ALB protein results in increased expression of CCL2 mRNA] (PMID 11961005)
- the compound inhibits the reaction [cobaltous chloride results in increased expression of AQP1 protein] (PMID 22415096)
- the compound inhibits the reaction [romidepsin results in increased expression of CDKN1A protein] (PMID 15014036)
- the compound inhibits the reaction [Acetaldehyde results in increased expression of COL1A2 mRNA] (PMID 11343241)
- the compound inhibits the reaction [Acetaldehyde results in increased expression of FN1 mRNA] (PMID 11343241)
- the compound inhibits the reaction [Glucose results in increased secretion of FN1 protein] (PMID 15086456)
- the compound inhibits the reaction [Hydrogen Peroxide results in increased secretion of FN1 protein] (PMID 15086456)
- the compound inhibits the reaction [Tetradecanoylphorbol Acetate results in increased secretion of FN1 protein] (PMID 15086456)
- the compound inhibits the reaction [Cadmium Chloride results in increased expression of HMOX1 protein] (PMID 22659318)
- the compound inhibits the reaction [IL1A protein results in increased secretion of IL6 protein] (PMID 16532021)
- the compound inhibits the reaction [Serotonin results in increased expression of and results in increased secretion of IL6 protein] (PMID 11076827)
- the compound inhibits the reaction [Acetaldehyde results in increased phosphorylation of MAPK1 protein] (PMID 11343241)
- the compound inhibits the reaction [Dieldrin results in increased phosphorylation of MAPK1 protein] (PMID 15888667)
- the compound inhibits the reaction [Endosulfan results in increased phosphorylation of MAPK1 protein] (PMID 15888667)
- the compound inhibits the reaction [Heptachlor results in increased phosphorylation of MAPK1 protein] (PMID 15888667)
- the compound inhibits the reaction [Hexachlorocyclohexane results in increased phosphorylation of MAPK1 protein] (PMID 15888667)
- the compound inhibits the reaction [Acetaldehyde results in increased phosphorylation of MAPK3 protein] (PMID 11343241)
- the compound inhibits the reaction [Dieldrin results in increased phosphorylation of MAPK3 protein] (PMID 15888667)
- the compound inhibits the reaction [Endosulfan results in increased phosphorylation of MAPK3 protein] (PMID 15888667)
- the compound inhibits the reaction [Heptachlor results in increased phosphorylation of MAPK3 protein] (PMID 15888667)
- the compound inhibits the reaction [Hexachlorocyclohexane results in increased phosphorylation of MAPK3 protein] (PMID 15888667)
- the compound inhibits the reaction [Hydrogen Peroxide results in increased activity of [RELA protein binds to NFKB1 protein]] (PMID 11961005)
- the compound inhibits the reaction [Tetrachlorodibenzodioxin results in increased activity of PRKCA protein] (PMID 19121332)
- the compound inhibits the reaction [Tetradecanoylphorbol Acetate results in increased activity of PRKCA protein] (PMID 16091123)
- [Tretinoin co-treated with the compound] results in decreased phosphorylation of RXRA protein (PMID 15225641)
- the compound inhibits the reaction [Arachidonic Acid results in increased expression of SOD2 mRNA] (PMID 12031898)
- the compound inhibits the reaction [Arachidonic Acid results in increased expression of SOD2 protein] (PMID 12031898)
- the compound inhibits the reaction [Paclitaxel results in increased expression of SOD2 mRNA] (PMID 9852137)
- the compound inhibits the reaction [Vinblastine results in increased expression of SOD2 mRNA] (PMID 9852137)
- the compound inhibits the reaction [Vincristine results in increased expression of SOD2 mRNA] (PMID 9852137)
- the compound inhibits the reaction [Hydrogen Peroxide results in increased expression of TNFRSF1A protein] (PMID 9870925)
- the compound inhibits the reaction [Tetradecanoylphorbol Acetate results in increased expression of TNFRSF1A protein] (PMID 9870925)
- the compound inhibits the reaction [TRPV6 protein results in increased uptake of Calcium] (PMID 19996302)

Effects on cell and tissue processes:
- the compound promotes the reaction [Cytarabine results in increased apoptotic DNA fragmentation], in U937 Cells (PMID 7949469)
- the compound promotes the reaction [Cytarabine results in increased apoptotic DNA fragmentation], in HL-60 Cells (PMID 7949469)
- the compound results in increased apoptotic DNA fragmentation, in U937 Cells (PMID 7949469)
- the compound results in increased apoptotic DNA fragmentation, in HL-60 Cells (PMID 7949469)
- the compound promotes the reaction [romidepsin results in increased apoptotic process], in Epithelium, Cell Line, Tumor (PMID 15014036)
- the compound inhibits the reaction [ginsenoside Rb3 results in decreased cell-cell signaling], in Human Umbilical Vein Endothelial Cells, Cell Line (PMID 11488454)
- the compound inhibits the reaction [ginsenoside Rg2 results in decreased cell-cell signaling], in Human Umbilical Vein Endothelial Cells, Cell Line (PMID 11488454)
- the compound inhibits the reaction [ginsenoside Rh1 results in decreased cell-cell signaling], in Human Umbilical Vein Endothelial Cells, Cell Line (PMID 11488454)
- the compound inhibits the reaction [panaxatriol results in decreased cell-cell signaling], in Human Umbilical Vein Endothelial Cells, Cell Line (PMID 11488454)
- the compound inhibits the reaction [Baclofen results in decreased cell chemotaxis], in Leukocytes, Mononuclear (PMID 20201957)
- the compound inhibits the reaction [lysophosphatidic acid results in increased plasma membrane phospholipid scrambling], in Erythrocytes (PMID 27771709)
- the compound inhibits the reaction [Tetradecanoylphorbol Acetate results in increased plasma membrane phospholipid scrambling], in Erythrocytes (PMID 27771709)
- the compound promotes the reaction [chelerythrine inhibits the reaction [lysophosphatidic acid results in increased plasma membrane phospholipid scrambling]], in Erythrocytes (PMID 27771709)
- the compound promotes the reaction [chelerythrine inhibits the reaction [Tetradecanoylphorbol Acetate results in increased plasma membrane phospholipid scrambling]], in Erythrocytes (PMID 27771709)
- chelerythrine promotes the reaction [the compound inhibits the reaction [lysophosphatidic acid results in increased plasma membrane phospholipid scrambling]], in Erythrocytes (PMID 27771709)
- chelerythrine promotes the reaction [the compound inhibits the reaction [Tetradecanoylphorbol Acetate results in increased plasma membrane phospholipid scrambling]], in Erythrocytes (PMID 27771709)
- [ethanimidothioic acid N-((N-butylthio-N-methylamino)-carbonyloxy)-methylester co-treated with the compound] inhibits the reaction [lysophosphatidic acid results in increased plasma membrane phospholipid scrambling], in Erythrocytes (PMID 27771709)
- [ethanimidothioic acid N-((N-butylthio-N-methylamino)-carbonyloxy)-methylester co-treated with the compound] inhibits the reaction [Tetradecanoylphorbol Acetate results in increased plasma membrane phospholipid scrambling], in Erythrocytes (PMID 27771709)
- the compound inhibits the reaction [Serotonin results in increased positive regulation of interleukin-6 production], in Aorta, Muscle, Smooth, Vascular, Myocytes, Smooth Muscle (PMID 11076827)
- the compound inhibits the reaction [FTY 720P results in decreased P-type sodium:potassium-exchanging transporter activity], in Caco-2 Cells (PMID 35946054)
- the compound inhibits the reaction [Mercuric Chloride results in increased reactive oxygen species biosynthetic process], in Keratinocytes, Mitochondria (PMID 22240155)
- the compound results in decreased response to oxidative stress, in Coronary Vessels, Myocytes, Smooth Muscle (PMID 12135321)

Compound: calphostin C (MeSH C058819)
